Pathway: (R)-pantothenate biosynthesis
Organism: Gluconobacter oxydans (strain 621H) (Gluconobacter suboxydans)

Class: Cofactor biosynthesis

Sub-pathway: (R)-pantothenate from (R)-pantoate and beta-alanine
Step 1 of 1: Pantothenate synthetase, gene panC (GOX1718), UniProt Q5FQ88, EC 6.3.2.1
  (R)-pantoate + beta-alanine + ATP = (R)-pantothenate + AMP + diphosphate + H(+) [RHEA:10912]
  Location: Cytoplasm
  Function: Catalyzes the condensation of pantoate with beta-alanine in an ATP-dependent reaction via a pantoyl-adenylate intermediate.
  Evidence for the pathway: by sequence model
